MNXR153176: coenzyme F390 hydrolase (GTP)

Reaction: coenzyme F390 (guanosine) (MNXM1101264) + H2O (WATER) = GMP (MNXM1101285) + oxidized coenzyme F420-2 (MNXM1364226)
Not balanced or not checked.

The same reaction in each source database:
- ModelSEED rxn10465 (coenzyme F390 hydrolase (GTP); CF3Hg): H2O + coenzyme F390 (guanosine) = H+ + GMP + coenzyme ferredoxin 420-2 (oxidized)
